# GAL80 regulon

Organism: Saccharomyces cerevisiae S288c
Source: YEASTRACT+
Targets: 118 genes: 4 with DNA binding evidence, 116 with expression evidence, 2 with both
Sign: positive means that the factor raises the gene's expression

Chip-on-chip (direct evidence; Harbison 2004, PMID 15343339). Strain S288c. Condition: YPD medium; mid-log phase. Genes bound (4):
MRX10, PSG1, GAL10, GAL1

Microarray analysis - wt vs TF overexpression (indirect evidence; Bro 2005, PMID 16269670). Strain CEN.PK113-7D. Condition: Cells were grown under well-controlled conditions in aerobic batch cultures on a minimal medium with an initial galactose concentration of 15 g/liter. Cells were harvested at a residual galactose concentration of 7.5 +/- 2.0 g/liter in the middle of the exponential growth phase. Genes negatively regulated (23):
PHO5, MAL31, SOR2, HXT15, URC2, HXT13, HXT10, CEG1, MIG1, YGR022C, MAL12, RGI2, HXT16, URA1, YKL031W, CTS1, ECM5, HXT17, RIB4, ARG1, AMF1, GAL4, ZAP1

Microarray analysis - wt vs TF overexpression (indirect evidence; Bro 2005, PMID 16269670). Strain CEN.PK113-7D. Condition: Cells were grown under well-controlled conditions in aerobic batch cultures on a minimal medium with an initial galactose concentration of 15 g/liter. Cells were harvested at a residual galactose concentration of 7.5 +/- 2.0 g/liter in the middle of the exponential growth phase. Genes positively regulated (9):
URA3, ARI1, MGA1, MLH2, GAL80, CLN1, SCW10, LAP3, MDH2

Northern blot - wt vs TF mutant (indirect evidence; Nehlin 1991, PMID 1915298). Strain S288c. Condition: glucose repression conditions (cells grown to mid-log phase in 2% glucose). Genes negatively regulated (2):
GAL2, GAL1

lacZ - wt vs TF mutant (indirect evidence; Li 2010, PMID 20135317). Strain Y187. Condition: DELTAdsg1 and DELTAdsg1 cells simultaneously expressing Gal80p and Gal4 T859I or L868P mutant were induced with 2% galactose for 1h. Genes positively regulated (1):
GAL1

Microarray analysis - WT vs TF Deletion (indirect evidence; Reimand 2010, PMID 20385592). Strain BY4741; S288C; R1158. Condition: Standard YPD conditions Dataset ewxtracted from The Longhorn Array Database (LAD). Transcription factor gene deletion. Genes negatively regulated (25):
PHO5, CWH43, PHM6, STP1, AVT2, YGR151C, MHT1, GAL2, SRL2, TAF8, ZDS2, AIM32, YAP1, SPO20, MSS1, RCH1, ARG80, IZH4, BIL1, RDR1, GAL7, GAL10, GAL1, FUR4, NET1

RT-PCR - wt vs. TF mutant (indirect evidence; Sunwoo 2021, PMID 33043399). Strain CEN:PK2. Condition: Ethanol fermentation of K. alvarezii hydrolysate (after glucose depletion). Genes negatively regulated (5):
CYC8, TUP1, GAL3, MIG1, GAL4

Microarray analysis - WT vs TF Deletion (indirect evidence; Reimand 2010, PMID 20385592). Strain BY4741; S288C; R1158. Condition: Standard YPD conditions Dataset ewxtracted from The Longhorn Array Database (LAD). Transcription factor gene deletion. Genes positively regulated (59):
OPY1, SWC5, GPX2, GCV1, SLU7, HMO1, YDR209C, RNH202, PRB1, RAD23, TIR1, SMB1, PEX14, MCY1, YGR137W, CWC22, YCK1, CRP1, RPN10, AGE2, GVP36, YIR016W, IME1, DBR1, VBA5,
ICT1, SRN2, TOS4, SEC72, YLR294C, BER1, LSM3, GAL80, FPY1, CLN1, YMR321C, ZIM17, RFC3, PCL1, PDR17, INN1, MIC27, RSM19, CSI2, ETT1, CDC21, VPS17, HIS3, WTM2, SNX3,
SCP1, CUB1, VPS28, TIM50, LGE1, SWI1, SHP1, PIN4, GYP6

Systematic name: YML051W
Product: transcription regulator GAL80
